The chaperone cycle of Hsp90

Organism: Plasmodium falciparum 3D7
Source: Malaria Parasite Metabolic Pathways (MPMP)

Roles in the map and the genes that fill them:
- Cyp40 (EC 5.2.1.8): PF3D7_1111800 (peptidyl-prolyl cis-trans isomerase, putative)
- Hop: PF3D7_1434300 (Hsp70/Hsp90 organizing protein)
- HSP40: PF3D7_0113700 (heat shock protein 40, type II); PF3D7_0201800 (knob associated heat shock protein 40); PF3D7_0409400 (chaperone protein dnaj; heat shock protein 40); PF3D7_0501100 (co-chaperone j domain protein jdp); PF3D7_1108700 (heat shock protein 40, type ii); PF3D7_1437900 (HSP40, subfamily A)
- HSP70: PF3D7_0708800 (PfHsp70-z); PF3D7_0831700 (PfHsp70-x); PF3D7_0917900 (PfHsp70-2); PF3D7_1134000 (PfHsp70-3); PF3D7_1344200 (PfHsp70-y)
- Hsp70: PF3D7_0818900 (PfHsp70-1)
- Hsp90: PF3D7_0708400 (heat shock protein 90)
- p23: PF3D7_1453700 (co-chaperone p23)
- PPI (EC 5.2.1.8): PF3D7_0322000 (peptidyl-prolyl cis-trans isomerase); PF3D7_0510200 (peptidyl-prolyl cis-trans isomerase); PF3D7_0528700 (peptidyl-prolyl cis-trans isomerase); PF3D7_0803000 (peptidyl-prolyl cis-trans isomerase); PF3D7_0804800 (peptidyl-prolyl cis-trans isomerase); PF3D7_0930600 (peptidyl-prolyl cis-trans isomerase); PF3D7_1115600 (peptidyl-prolyl cis-trans isomerase); PF3D7_1116300 (peptidyl-prolyl cis-trans isomerase); PF3D7_1202400 (peptidyl-prolyl cis-trans isomerase); PF3D7_1215200 (peptidyl-prolyl cis-trans isomerase); PF3D7_1247400 (peptidyl-prolyl cis-trans isomerase fkbp); PF3D7_1313300 (peptidyl-prolyl cis-trans isomerase, putative)

Category: Biochemistry > Post-translational - Chaperones and protein structure modifications
